estradiol-17 beta-glucuronide
Oryctolagus cuniculus, Comparative Toxicogenomics Database, MeSH C025483

Interactions in context:
- ABCC2 protein affects the transport of estradiol-17 beta-glucuronide (PMID 9614209)
- fluorescein-methotrexate inhibits the reaction [ABCC2 protein affects the transport of estradiol-17 beta-glucuronide] (PMID 9614209)
- Leukotriene C4 inhibits the reaction [ABCC2 protein affects the transport of estradiol-17 beta-glucuronide] (PMID 9614209)
- phenolphthalein glucuronide inhibits the reaction [ABCC2 protein affects the transport of estradiol-17 beta-glucuronide] (PMID 9614209)
- verlukast inhibits the reaction [ABCC2 protein affects the transport of estradiol-17 beta-glucuronide] (PMID 9614209)
